Ostf1 (MGI:MGI:700012)
GO-CAM causal activity model. Organism: Mus musculus.

Annotated activities:
- Ostf1 has SH3 domain binding [direct assay: PMID 9630982]